4-hydroxybenzoate biosynthesis II (bacteria)

Source: MetaCyc pathway diagram

Processes:
1. chorismate => pyruvate + 4-hydroxybenzoate
   catalysed by: UbiC; chorismate lyase; 17820; Rv2949c; UbiC (inhibited by 3-(carboxymethylaminomethyl)-4-hydroxybenzoate, vanillate, 4-hydroxybenzoate, 4-hydroxybenzaldehyde); 01240

Identifier: PWY-5755
